DCAF12 controls MOV10 during spermatogeneis. (Human)
Organism: Homo sapiens
Type: Gene Ontology causal activity model
Gene products: CUL4A, DCAF12, MOV10, RBX1

Steps, upstream to downstream:
1. ubiquitin ligase complex scaffold activity, enabled by CUL4A [direct assay: PMID 34065512]
   input: DCAF12 [PMID 34065512]; RBX1 [PMID 34065512]
   occurs in: cytoplasm (part of spermatocyte) [GO_REF:0000024]
   part of: ubiquitin-dependent protein catabolic process via the C-end degron rule pathway (part of spermatogenesis) [PMID 34065512]
   directly positively regulates (+) step 2 (DCAF12 ubiquitin-like ligase-substrate adaptor activity) [direct assay: PMID 34065512]
2. ubiquitin-like ligase-substrate adaptor activity, enabled by DCAF12 [direct assay: PMID 29779948, PMID 31267705, PMID 34065512]
   input: MOV10 [PMID 34065512]; RBX1 [PMID 34065512]
   occurs in: cytosol (part of spermatocyte) [PMID 34065512]
   part of: ubiquitin-dependent protein catabolic process via the C-end degron rule pathway (part of spermatogenesis; input MOV10) [PMID 34065512]
   provides input for step 3 (RBX1 ubiquitin protein ligase activity) [direct assay: PMID 29779948, PMID 31267705, PMID 34065512]
3. ubiquitin protein ligase activity, enabled by RBX1 [direct assay: PMID 34065512]
   input: MOV10 [PMID 34065512]
   occurs in: cytoplasm (part of spermatocyte) [GO_REF:0000024]
   part of: ubiquitin-dependent protein catabolic process via the C-end degron rule pathway (part of spermatogenesis) [PMID 34065512]
   directly negatively regulates (-) step 4 (MOV10 5'-3' RNA helicase activity) [direct assay: PMID 34065512]
4. 5'-3' RNA helicase activity, enabled by MOV10 [direct assay: PMID 22405651]
   occurs in: cytosol (part of spermatocyte) [GO_REF:0000033]
   part of: miRNA-mediated gene silencing by mRNA destabilization (part of spermatogenesis) [PMID 16289642]